Metabolic pathways in Corynebacterium striatum (part 2 of 3)
Subsystem of iCstrKCNa01FB23 (BioModels MODEL2304270005), a genome-scale metabolic model of Corynebacterium striatum. It holds 461 reactions and 356 genes.

149. UDP-N-acetylmuramoyl-L-alanyl-D-glutamate synthetase, EC 6.3.2.9
   ATP + D-Glutamate + UDP-N-acetylmuramoyl-L-alanine => ADP + H+ + Phosphate + UDP-N-acetylmuramoyl-L-alanyl-D-glutamate  (cytosol)
   Genes: WP_086891060

150. UDP-N-acetylmuramoyl-L-alanyl-D-glutamyl-meso-2,6-diaminopimelate synthetase, EC 6.3.2.13
   Meso-2,6-Diaminoheptanedioate + ATP + UDP-N-acetylmuramoyl-L-alanyl-D-glutamate => ADP + H+ + Phosphate + UDP-N-acetylmuramoyl-L-alanyl-D-gamma-glutamyl-meso-2,6-diaminopimelate  (cytosol)
   Genes: WP_086891057 or WP_086892256

151. Hydroxypyruvate isomerase, EC 5.3.1.22
   Hydroxypyruvate <=> 2-Hydroxy-3-oxopropanoate  (cytosol)

152. Hydroxypyruvate reductase (NADH), EC 1.1.1.81
   H+ + Hydroxypyruvate + NADH => (R)-Glycerate + NAD+  (cytosol)
   Genes: WP_086890889

153. Glycerate kinase, EC 2.7.1.31
   ATP + (R)-Glycerate => 3-Phospho-D-glycerate + ADP + H+  (cytosol)
   Genes: WP_086891114

154. Phosphoglycerate dehydrogenase, EC 1.1.1.95
   3-Phospho-D-glycerate + NAD+ => 3-Phosphohydroxypyruvate + H+ + NADH  (cytosol)
   Genes: WP_086891503

155. Phosphoglycerate kinase, EC 2.7.2.3
   3-Phospho-D-glycerate + ATP <=> 3-Phospho-D-glyceroyl phosphate + ADP  (cytosol)
   Genes: WP_086891443

156. Glyceraldehyde-3-phosphate dehydrogenase, EC 1.2.1.59
   Glyceraldehyde 3-phosphate + NAD+ + Phosphate <=> 3-Phospho-D-glyceroyl phosphate + H+ + NADH  (cytosol)
   Genes: WP_086891444 or WP_086891717

157. Phosphoglycerate mutase, EC 5.4.2.12
   D-Glycerate 2-phosphate <=> 3-Phospho-D-glycerate  (cytosol)
   Genes: WP_086890577 or WP_086892122 or WP_086892498

158. Phosphoglycerate mutase, EC 5.4.2.12
   3-Phospho-D-glycerate <=> D-Glycerate 2-phosphate  (cytosol)
   Genes: WP_086890896

159. Enolase, EC 4.2.1.11
   D-Glycerate 2-phosphate <=> H2O + Phosphoenolpyruvate  (cytosol)
   Genes: WP_086891700

160. 3-deoxy-D-arabino-heptulosonate 7-phosphate synthetase, EC 2.5.1.54
   D-Erythrose 4-phosphate + H2O + Phosphoenolpyruvate => 2-Dehydro-3-deoxy-D-arabino-heptonate 7-phosphate + Phosphate  (cytosol)
   Genes: WP_086891047

161. 3-dehydroquinate synthase, EC 4.2.3.4
   2-Dehydro-3-deoxy-D-arabino-heptonate 7-phosphate => 3-Dehydroquinate + Phosphate  (cytosol)
   Genes: WP_086891312

162. 3-dehydroquinate dehydratase, irreversible, EC 4.2.1.10
   3-Dehydroquinate => 3-Dehydroshikimate + H2O  (cytosol)
   Genes: WP_086891313

163. Shikimate dehydrogenase, EC 1.1.1.282
   3-Dehydroshikimate + H+ + NADPH <=> NADP+ + Shikimate  (cytosol)
   Genes: WP_086891308

164. Shikimate kinase, EC 2.7.1.71
   ATP + Shikimate => ADP + H+ + Shikimate 5-phosphate  (cytosol)
   Genes: WP_086891311

165. 3-phosphoshikimate 1-carboxyvinyltransferase, EC 2.5.1.19
   Phosphoenolpyruvate + Shikimate 5-phosphate <=> 5-O-(1-Carboxyvinyl)-3-phosphoshikimate + Phosphate  (cytosol)
   Genes: WP_086891841

166. Chorismate synthase, EC 4.2.3.5
   5-O-(1-Carboxyvinyl)-3-phosphoshikimate => Chorismate + Phosphate  (cytosol)
   Genes: WP_086891310

167. Anthranilate synthase, EC 4.1.3.27
   Chorismate + L-Glutamine => Anthranilate + L-Glutamate + H+ + Pyruvate  (cytosol)
   Genes: WP_086890493 or WP_086890494 or (WP_086890493 and WP_086890495) or (WP_086890494 and WP_086890495)

168. Anthranilate phosphoribosyltransferase, EC 2.4.2.18
   Anthranilate + 5-Phospho-alpha-D-ribose 1-diphosphate => Diphosphate + N-(5-Phospho-D-ribosyl)anthranilate  (cytosol)
   Genes: WP_086890493 or WP_086890494

169. Phosphoribosylanthranilate isomerase (irreversible), EC 5.3.1.24
   N-(5-Phospho-D-ribosyl)anthranilate => 1-(2-Carboxyphenylamino)-1-deoxy-D-ribulose 5-phosphate  (cytosol)
   Genes: WP_086890492 or WP_086891103 or WP_086892519

170. Indole-3-glycerol-phosphate synthase, EC 4.1.1.48
   1-(2-Carboxyphenylamino)-1-deoxy-D-ribulose 5-phosphate + H+ => C'-(3-Indolyl)-glycerol 3-phosphate + CO2 + H2O  (cytosol)
   Genes: WP_086890492 or WP_086890494 or WP_086891108

171. Tryptophan synthase (indoleglycerol phosphate), EC 4.2.1.20
   C'-(3-Indolyl)-glycerol 3-phosphate + L-Serine => Glyceraldehyde 3-phosphate + H2O + L-Tryptophan  (cytosol)
   Genes: WP_086890491 or (WP_086890490 and WP_086890491)

172. 1-deoxy-D-xylulose 5-phosphate synthase, EC 2.2.1.7
   Glyceraldehyde 3-phosphate + H+ + Pyruvate => CO2 + 1-deoxy-D-xylulose 5-phosphate  (cytosol)
   Genes: WP_086891266

173. 1-deoxy-D-xylulose reductoisomerase, EC 1.1.1.267
   1-deoxy-D-xylulose 5-phosphate + H+ + NADPH => 2-C-methyl-D-erythritol 4-phosphate + NADP+  (cytosol)
   Genes: WP_086891160

174. 2-C-methyl-D-erythritol 4-phosphate cytidylyltransferase, EC 2.7.7.60
   2-C-methyl-D-erythritol 4-phosphate + CTP + H+ => 4-(cytidine 5'-diphospho)-2-C-methyl-D-erythritol + Diphosphate  (cytosol)
   Genes: WP_086890718

175. 4-(cytidine 5'-diphospho)-2-C-methyl-D-erythritol kinase, EC 2.7.1.148
   4-(cytidine 5'-diphospho)-2-C-methyl-D-erythritol + ATP => 2-phospho-4-(cytidine 5'-diphospho)-2-C-methyl-D-erythritol + ADP + H+  (cytosol)
   Genes: WP_086891735

176. 2-C-methyl-D-erythritol 2,4-cyclodiphosphate synthase, EC 4.6.1.12
   2-phospho-4-(cytidine 5'-diphospho)-2-C-methyl-D-erythritol => 2-C-methyl-D-erythritol 2,4-cyclodiphosphate + CMP  (cytosol)
   Genes: WP_086890719

177. Fructose-bisphosphate aldolase, EC 4.1.2.13
   D-Fructose 1,6-bisphosphate <=> Dihydroxyacetone phosphate + Glyceraldehyde 3-phosphate  (cytosol)
   Genes: WP_086890654

178. Methylglyoxal synthase, EC 4.2.3.3
   Dihydroxyacetone phosphate => Methylglyoxal + Phosphate  (cytosol)
   Genes: WP_086890765 (can also be spontaneous)

179. Aldose reductase (methylglyoxal), EC 1.1.1.-
   H+ + Methylglyoxal + NADPH => Acetol + NADP+  (cytosol)
   Genes: WP_086892358

180. Triose-phosphate isomerase, EC 5.3.1.1
   Dihydroxyacetone phosphate <=> Glyceraldehyde 3-phosphate  (cytosol)
   Genes: WP_046645945

181. Transketolase, EC 2.2.1.1
   D-Erythrose 4-phosphate + D-Xylulose 5-phosphate <=> D-Fructose 6-phosphate + Glyceraldehyde 3-phosphate  (cytosol)
   Genes: WP_086891438

182. Glutamine-fructose-6-phosphate transaminase, EC 2.6.1.16
   D-Fructose 6-phosphate + L-Glutamine => D-Glucosamine 6-phosphate + L-Glutamate  (cytosol)
   Genes: WP_086892046

183. Phosphoglucosamine mutase, EC 5.4.2.10
   D-Glucosamine 1-phosphate <=> D-Glucosamine 6-phosphate  (cytosol)

184. Phosphofructokinase, EC 2.7.1.11
   ATP + D-Fructose 6-phosphate => ADP + D-Fructose 1,6-bisphosphate + H+  (cytosol)
   Genes: WP_086891521

185. Fructose-bisphosphatase, EC 3.1.3.11
   D-Fructose 1,6-bisphosphate + H2O => D-Fructose 6-phosphate + Phosphate  (cytosol)
   Genes: WP_086891678 or WP_086891811

186. Glucose-6-phosphate isomerase, EC 5.3.1.9
   D-Glucose 6-phosphate <=> D-Fructose 6-phosphate  (cytosol)
   Genes: WP_086891770

187. Tryptophan synthase (indoleglycerol phosphate), EC 4.2.1.20
   C'-(3-Indolyl)-glycerol 3-phosphate => Glyceraldehyde 3-phosphate + Indole  (cytosol)
   Genes: WP_086890491 or (WP_086890490 and WP_086890491)

188. Tryptophan synthase (indole), EC 4.2.1.20
   Indole + L-Serine => H2O + L-Tryptophan  (cytosol)
   Genes: WP_086890491 or (WP_086890490 and WP_086890491)

189. 2-aceto-2-hydroxybutanoate synthase, EC 2.2.1.6
   2-Oxobutanoate + H+ + Pyruvate => (S)-2-Aceto-2-hydroxybutanoate + CO2  (cytosol)
   Genes: WP_086891865

190. Acetolactate synthase, EC 2.2.1.6
   H+ + 2 Pyruvate => (S)-2-Acetolactate + CO2  (cytosol)
   Genes: WP_049160175 or WP_086891865 or (WP_049160175 and WP_086891507)

191. Acetohydroxy acid isomeroreductase, EC 1.1.1.86
   (S)-2-Acetolactate + H+ + NADPH => (R)-2,3-Dihydroxy-3-methylbutanoate + NADP+  (cytosol)
   Genes: WP_086891506

192. Dihydroxy-acid dehydratase (2,3-dihydroxy-3-methylbutanoate), EC 4.2.1.9
   (R)-2,3-Dihydroxy-3-methylbutanoate => 3-Methyl-2-oxobutanoate + H2O  (cytosol)
   Genes: WP_086891509

193. L-lactate dehydrogenase, EC 1.1.1.27
   L-Lactate + NAD+ <=> H+ + NADH + Pyruvate  (cytosol)
   Genes: WP_086892323

194. Methylisocitrate lyase, EC 4.1.3.30
   Methylisocitrate <=> Pyruvate + Succinate  (cytosol)
   Genes: WP_086891962

195. Pyruvate carboxylase, EC 6.4.1.1
   ATP + Bicarbonate + Pyruvate => ADP + H+ + Oxaloacetate + Phosphate  (cytosol)
   Genes: WP_086891262 or WP_086891954

196. Citrate synthase, EC 2.3.3.3
   Acetyl-CoA + H2O + Oxaloacetate => Citrate + CoA + H+  (cytosol)
   Genes: WP_086891782 or WP_086891961

197. Aconitase, EC 4.2.1.3
   Citrate <=> Isocitrate  (cytosol)
   Genes: WP_086891417

198. 2-methylcitrate synthase, EC 2.3.3.5
   H2O + Oxaloacetate + Propanoyl-CoA => 2-Methylcitrate + CoA + H+  (cytosol)

199. Malate dehydrogenase, EC 1.1.1.37
   L-Malate + NAD+ <=> H+ + NADH + Oxaloacetate  (cytosol)
   Genes: WP_086890518 or WP_086890870

200. Phosphoenolpyruvate carboxykinase, EC 4.1.1.49
   ATP + Oxaloacetate => ADP + CO2 + Phosphoenolpyruvate  (cytosol)
   Genes: WP_086890610

201. Dihydroxyacetone phosphotransferase, EC 2.7.1.121
   Dihydroxyacetone + Phosphoenolpyruvate => Dihydroxyacetone phosphate + Pyruvate  (cytosol)
   Genes: (WP_086891250 and WP_086892397) or (WP_086891250 and WP_086891251 and WP_086892397)

202. Pyruvate dehydrogenase, EC 2.3.1.12
   CoA + NAD+ + Pyruvate => Acetyl-CoA + CO2 + NADH  (cytosol)
   Genes: (WP_086890992 and WP_086891030) or (WP_086890992 and WP_086891030 and WP_086892188)

203. Glucosamine-1-phosphate N-acetyltransferase, EC 2.3.1.157
   Acetyl-CoA + D-Glucosamine 1-phosphate => N-Acetyl-D-glucosamine 1-phosphate + CoA + H+  (cytosol)
   Genes: WP_086891708

204. Phosphoacetylglucosamine mutase, EC 5.4.2.3
   N-Acetyl-D-glucosamine 6-phosphate <=> N-Acetyl-D-glucosamine 1-phosphate  (cytosol)
   Genes: WP_086892051

205. UDP-N-acetylglucosamine diphosphorylase, EC 2.7.7.23
   N-Acetyl-D-glucosamine 1-phosphate + H+ + UTP => Diphosphate + UDP-N-acetyl-D-glucosamine  (cytosol)
   Genes: WP_086891708

206. UDP-N-acetyl-D-glucosamine 2-epimerase (Hydrolysis), EC 5.1.3.7
   H2O + UDP-N-acetyl-D-glucosamine => N-Acetyl-D-mannosamine + H+ + UDP  (cytosol)
   Genes: WP_086890954

207. N-acetyl-D-mannosamine kinase, EC 2.7.1.60
   N-Acetyl-D-mannosamine + ATP => N-Acetyl-D-mannosamine 6-phosphate + ADP + H+  (cytosol)

208. N-acetylmannosamine 6-phosphate epimerase, EC 5.1.3.9
   N-Acetyl-D-mannosamine 6-phosphate <=> N-Acetyl-D-glucosamine 6-phosphate  (cytosol)

209. N-acetylglucosamine-6-phosphate deacetylase, EC 3.5.1.25
   N-Acetyl-D-glucosamine 6-phosphate + H2O => Acetate + D-Glucosamine 6-phosphate  (cytosol)
   Genes: WP_086892201

210. UDP-N-acetylglucosamine 1-carboxyvinyltransferase, EC 2.5.1.7
   Phosphoenolpyruvate + UDP-N-acetyl-D-glucosamine => Phosphate + UDP-N-acetyl-3-O-(1-carboxyvinyl)-D-glucosamine  (cytosol)
   Genes: WP_086890781

211. UDP-N-acetylenolpyruvoylglucosamine reductase, EC 1.3.1.98
   H+ + NADPH + UDP-N-acetyl-3-O-(1-carboxyvinyl)-D-glucosamine => NADP+ + UDP-N-acetylmuramate  (cytosol)
   Genes: WP_086892177

212. UDP-N-acetylglucosamine-N-acetylmuramyl-(pentapeptide)pyrophosphoryl-undecaprenol N-acetylglucosamine transferase, EC 2.4.1.227
   UDP-N-acetyl-D-glucosamine + Undecaprenyl-diphospho-N-acetylmuramoyl-L-alanyl-D-glutamyl-meso-2,6-diaminopimeloyl-D-alanyl-D-alanine => H+ + Undecaprenyl-diphospho-N-acetylmuramoyl-(N-acetylglucosamine)-L-ala-D-glu-meso-2,6-diaminopimeloyl-D-ala-D-ala + UDP  (cytosol)
   Genes: WP_086891062

213. Homoserine O trans acetylase, EC 2.3.1.31
   Acetyl-CoA + L-Homoserine <=> CoA + O Acetyl L homoserine  (cytosol)
   Genes: WP_086892482

214. Phosphotransacetylase, EC 2.3.1.8
   Acetyl-CoA + Phosphate <=> Acetyl phosphate + CoA  (cytosol)
   Genes: WP_086890662

215. Pyruvate formate lyase, EC 2.3.1.54
   CoA + Pyruvate => Acetyl-CoA + Formate  (cytosol)
   Genes: WP_086890807 or WP_086890809 or (WP_086890807 and WP_086890809)

216. Formate dehydrogenase, EC 1.2.1.2
   Formate + NAD+ => CO2 + NADH  (cytosol)
   Genes: WP_086891654 or WP_086892071

217. Phosphoenolpyruvate carboxylase, EC 4.1.1.31
   CO2 + H2O + Phosphoenolpyruvate => H+ + Oxaloacetate + Phosphate  (cytosol)
   Genes: WP_086891991

218. Pyruvate kinase, EC 2.7.1.40
   ADP + H+ + Phosphoenolpyruvate => ATP + Pyruvate  (cytosol)
   Genes: WP_086892003 or WP_086892379

219. Succinyl-CoA synthetase (ADP-forming), EC 6.2.1.5
   ATP + CoA + Succinate <=> ADP + Phosphate + Succinyl-CoA  (cytosol)
   Genes: WP_086890455 and WP_086890456

220. Succinyl-coA reductase (NADPH), EC 1.2.1.76
   H+ + NADPH + Succinyl-CoA <=> CoA + NADP+ + Succinic semialdehyde  (cytosol)
   Genes: WP_086890505

221. Gamma-hydroxybutyrate dehydrogenase (NADH), EC 1.1.1.61
   H+ + NADH + Succinic semialdehyde <=> Gamma-hydroxybutyrate + NAD+  (cytosol)

222. Gamma-hydroxybutyrate dehydrogenase (NADPH), EC 1.1.1.-, 1.1.1.
   H+ + NADPH + Succinic semialdehyde <=> Gamma-hydroxybutyrate + NADP+  (cytosol)
   Genes: WP_086892125

223. Succinate-semialdehyde dehydrogenase (NAD), EC 1.2.1.24
   H2O + NAD+ + Succinic semialdehyde => 2 H+ + NADH + Succinate  (cytosol)
   Genes: WP_086890505 or WP_086890509 or WP_086891871 or (WP_086890337 and WP_086891667)

224. Succinate-semialdehyde dehydrogenase (NADP), EC 1.2.1.79
   H2O + NADP+ + Succinic semialdehyde => 2 H+ + NADPH + Succinate  (cytosol)
   Genes: WP_086890337 or WP_086890505 or WP_086890509 or WP_086891667 or WP_086891871 or (WP_086890337 and WP_086891667)

225. Tetrahydrodipicolinate succinylase, EC 2.3.1.117
   H2O + Succinyl-CoA + 2,3,4,5-Tetrahydrodipicolinate => CoA + N-Succinyl-2-L-amino-6-oxoheptanedioate  (cytosol)
   Genes: WP_086891637

226. Chorismate mutase, EC 5.4.99.5
   Chorismate => Prephenate  (cytosol)

227. Prephenate dehydratase, EC 4.2.1.91
   H+ + Prephenate => CO2 + H2O + Phenylpyruvate  (cytosol)
   Genes: WP_086890582

228. Chorismate pyruvate lyase, EC 4.1.3.40
   Chorismate => 4-Hydroxybenzoate + Pyruvate  (cytosol)
   Genes: WP_086890494

229. Isochorismate synthase, EC 5.4.4.2
   Chorismate <=> Isochorismate  (cytosol)
   Genes: WP_086891497

230. Glycerate kinase, EC 2.7.1.31
   ATP + (R)-Glycerate => D-Glycerate 2-phosphate + ADP + H+  (cytosol)
   Genes: WP_086891114

231. Hydroxypyruvate reductase (NADPH), EC 1.1.1.81
   H+ + Hydroxypyruvate + NADPH => (R)-Glycerate + NADP+  (cytosol)
   Genes: WP_086890889

232. Histidinol-phosphatase, EC 3.1.3.15
   H2O + L-Histidinol phosphate => L-Histidinol + Phosphate  (cytosol)
   Genes: WP_086891810

233. Pyrroline-5-carboxylate reductase, EC 1.5.1.2
   1-Pyrroline-5-carboxylate + 2 H+ + NADPH => NADP+ + L-Proline  (cytosol)
   Genes: WP_086892142

234. Proline dehydrogenase, EC 1.5.99.8
   FAD + L-Proline => 1-Pyrroline-5-carboxylate + FADH2 + H+  (cytosol)
   Genes: WP_086890632

235. Pyrroline-5-carboxylate reductase(nadh), EC 1.5.99.8
   1-Pyrroline-5-carboxylate + 2 H+ + NADH => NAD+ + L-Proline  (cytosol)
   Genes: WP_086892142

236. PUTA3, EC 1.2.1.88
   L-Glutamate 5-semialdehyde + H2O + NAD+ => L-Glutamate + 2 H+ + NADH  (cytosol)
   Genes: WP_086890632

237. Glutarate-semialdehyde:NAD+ oxidoreductase, EC 1.2.1.20
   H2O + NAD+ + 5-Oxopentanoate => 2 H+ + NADH + Glutarate  (cytosol)
   Genes: WP_086890505 or WP_086891871 or WP_086892212

238. Glutaryl-CoA synthetase, EC 6.2.1.6
   ATP + CoA + Glutarate => ADP + Phosphate + Glutaryl-CoA  (cytosol)

239. Fumarase, EC 4.2.1.2
   Fumarate + H2O <=> L-Malate  (cytosol)
   Genes: WP_086891679

240. Acyl-CoA dehydrogenase (dodecanoyl-CoA), EC 1.3.99.3
   Dodecanoyl-CoA (n-C12:0CoA) + FAD => Trans-Dodec-2-enoyl-CoA + FADH2  (cytosol)

241. 3-hydroxyacyl-CoA dehydratase (3-hydroxydodecanoyl-CoA), EC 4.2.1.74
   (S)-3-Hydroxydodecanoyl-CoA <=> Trans-Dodec-2-enoyl-CoA + H2O  (cytosol)
   Genes: WP_049146700 or WP_049146705

242. Aldehyde dehydrogenase (acetaldehyde, NADP), EC 1.2.1.5
   Acetaldehyde + H2O + NADP+ => Acetate + 2 H+ + NADPH  (cytosol)
   Genes: WP_005529733

243. Acetylornithine deacetylase, EC 3.5.1.16
   N2-Acetyl-L-ornithine + H2O => Acetate + Ornithine  (cytosol)
   Genes: WP_086890682

244. Adenylate kinase, EC 2.7.4.3
   AMP + ATP <=> 2 ADP  (cytosol)
   Genes: WP_086892064

245. Adenylate cyclase, EC 4.6.1.1
   ATP => CAMP + Diphosphate  (cytosol)
   Genes: WP_086890435 or WP_086892209

246. 3',5'-cyclic-nucleotide phosphodiesterase, EC 3.1.4.53
   CAMP + H2O => AMP + H+  (cytosol)

247. Alkaline phosphatase  Dihydroneopterin, EC 3.1.3.1
   2-Amino-4-hydroxy-6-(erythro-1,2,3-trihydroxypropyl)dihydropteridine triphosphate + 3 H2O => Dihydroneopterin + 2 H+ + 3 Phosphate  (cytosol)
   Genes: WP_086890523

248. Dihydroneopterin aldolase reversible, EC 4.1.2.25
   Dihydroneopterin <=> 6-hydroxymethyl dihydropterin + Glycolaldehyde  (cytosol)
   Genes: WP_086890701

249. 6-hydroxymethyl-dihydropterin pyrophosphokinase, EC 2.7.6.3
   6-hydroxymethyl dihydropterin + ATP => 6-hydroxymethyl-dihydropterin pyrophosphate + AMP + H+  (cytosol)

250. Dihydropteroate synthase, EC 2.5.1.15
   4-Aminobenzoate + 6-hydroxymethyl-dihydropterin pyrophosphate => Dihydropteroate + Diphosphate  (cytosol)
   Genes: WP_086890700 or WP_086891633

251. Glycolaldehyde dehydrogenase, EC 1.2.1.21
   Glycolaldehyde + H2O + NAD+ => Glycolate + 2 H+ + NADH  (cytosol)
   Genes: WP_086890374

252. Glycolate oxidase, EC 1.1.3.15
   Glycolate + O2 => Glyoxylate + Hydrogen peroxide  (cytosol)
   Genes: WP_086891611

253. Glyoxalate carboligase, EC 4.1.1.47
   2 Glyoxylate + H+ => 2-Hydroxy-3-oxopropanoate + CO2  (cytosol)
   Genes: WP_086891865

254. Glycolate dehydrogenase (NAD), EC 1.1.1.79
   Glyoxylate + H+ + NADH => Glycolate + NAD+  (cytosol)
   Genes: WP_086890889 or WP_086892125

255. Glycolate dehydrogenase (NADP), EC 1.1.1.79
   Glyoxylate + H+ + NADPH => Glycolate + NADP+  (cytosol)
   Genes: WP_086890889

256. Aldehyde dehydrogenase  formaldehyde  NAD, EC 1.2.1.46
   Formaldehyde + H2O + NAD+ => Formate + 2 H+ + NADH  (cytosol)
   Genes: WP_086891518 or WP_086892196

257. Aldehyde dehydrogenase (phenylacetaldehyde, NAD), EC 1.2.1.5
   H2O + NAD+ + Phenylacetaldehyde <=> H+ + NADH + Phenylacetic acid  (cytosol)
   Genes: WP_086890509

258. Phenylacetate-CoA ligase, EC 6.2.1.30
   ATP + CoA + Phenylacetic acid => AMP + Phenylacetyl-CoA + Diphosphate + H+  (cytosol)
   Genes: WP_086892310

259. Alanyl aminopeptidase (cys-gly), EC 3.4.13.18
   Cys-Gly + H2O => L-Cysteine + Glycine  (cytosol)
   Genes: WP_086890854 or WP_086892373

260. Ap4A hydrolase, EC 3.6.1.41
   P1,P4-Bis(5'-adenosyl) tetraphosphate + H2O => 2 ADP + 2 H+  (cytosol)
   Genes: WP_086891272

261. 5-amino-6-(5-phosphoribosylamino)uracil reductase, EC 1.1.1.193
   5-Amino-6-(5'-phosphoribosylamino)uracil + H+ + NADPH => 5-Amino-6-(5'-phosphoribitylamino)uracil + NADP+  (cytosol)
   Genes: WP_086891269

262. Pyrimidine phosphatase, EC 3.1.3.-
   5-Amino-6-(5'-phosphoribitylamino)uracil + H2O => 4-(1-D-Ribitylamino)-5-aminouracil + Phosphate  (cytosol)

263. Riboflavin synthase, EC 2.5.1.78
   4-(1-D-Ribitylamino)-5-aminouracil + 3,4-dihydroxy-2-butanone 4-phosphate => 6,7-Dimethyl-8-(1-D-ribityl)lumazine + 2 H2O + Phosphate  (cytosol)
   Genes: WP_086891449 and WP_086891451

264. Riboflavin synthase, EC 2.5.1.9
   2 6,7-Dimethyl-8-(1-D-ribityl)lumazine => 4-(1-D-Ribitylamino)-5-aminouracil + Riboflavin  (cytosol)
   Genes: WP_086891449 and WP_086891451

265. Riboflavin kinase, EC 2.7.1.26
   ATP + Riboflavin => ADP + FMN + H+  (cytosol)
   Genes: WP_086891184 or WP_086891404

266. FMN adenylyltransferase, EC 2.7.7.2
   ATP + FMN + H+ => FAD + Diphosphate  (cytosol)
   Genes: WP_086891184

267. FMN reductase, EC 1.5.1.42
   FMN + H+ + NADH => Reduced FMN + NAD+  (cytosol)
   Genes: WP_086890375 or WP_086890484 or WP_086891297

268. FMN reductase, EC 1.5.1.39
   FMN + H+ + NADPH => Reduced FMN + NADP+  (cytosol)
   Genes: WP_086890375 or WP_086891297

269. Asparagine synthase (glutamine-hydrolysing), EC 6.3.5.4
   L-Aspartate + ATP + L-Glutamine + H2O => AMP + L-Asparagine + L-Glutamate + H+ + Diphosphate  (cytosol)
   Genes: WP_086891035

270. Aspartate kinase, EC 2.7.2.4
   L-Aspartate + ATP <=> 4-Phospho-L-aspartate + ADP  (cytosol)
   Genes: WP_086892249

271. Aspartate-semialdehyde dehydrogenase, EC 1.2.1.11
   L-Aspartate 4-semialdehyde + NADP+ + Phosphate <=> 4-Phospho-L-aspartate + H+ + NADPH  (cytosol)
   Genes: WP_086892248

272. Catechol 2 3 dioxygenase, EC 1.13.11.2
   O2 + Catechol => 2-Hydroxymuconate semialdehyde + H+  (cytosol)
   Genes: WP_086890502

273. 2 hydroxymuconic semi aldehyde, EC 3.7.1.9
   H2O + 2-Hydroxymuconate semialdehyde => Formate + H+ + 2-Oxopent-4-enoate  (cytosol)

274. Carbamoyl-phosphate synthase (glutamine-hydrolysing), EC 6.3.5.5
   2 ATP + L-Glutamine + H2O + Bicarbonate => 2 ADP + Carbamoyl phosphate + L-Glutamate + 2 H+ + Phosphate  (cytosol)
   Genes: WP_086891462 or WP_086891463

275. Aspartate carbamoyltransferase, EC 2.1.3.2
   L-Aspartate + Carbamoyl phosphate => N-Carbamoyl-L-aspartate + H+ + Phosphate  (cytosol)
   Genes: WP_086891465

276. Dihydroorotase, EC 3.5.2.3
   (S)-Dihydroorotate + H2O <=> N-Carbamoyl-L-aspartate + H+  (cytosol)
   Genes: WP_086891464

277. Choline dehydrogenase, EC 1.1.1.1
   Choline + NAD+ => Betaine aldehyde + H+ + NADH  (cytosol)
   Genes: WP_086890372 or WP_086892309

278. Betaine-aldehyde dehydrogenase, EC 1.2.1.8
   Betaine aldehyde + H2O + NAD+ => Glycine betaine + 2 H+ + NADH  (cytosol)
   Genes: WP_086890374

279. Betaine-aldehyde dehydrogenase, EC 1.2.1.8
   Betaine aldehyde + H2O + NADP+ => Glycine betaine + 2 H+ + NADPH  (cytosol)
   Genes: WP_086890374

280. Cyclic pyranopterin monophosphate synthase, EC 4.1.99.18
   GTP + H2O => Cyclic pyranopterin monophosphate + Diphosphate + 2 H+  (cytosol)
   Genes: WP_086891568 or (WP_086891566 and WP_086891568)

281. Cytidylate kinase (CMP), EC 2.7.4.25
   ATP + CMP <=> ADP + CDP  (cytosol)
   Genes: WP_086892415

282. Nucleoside-diphosphate kinase (ATP:CDP), EC 2.7.4.6
   ATP + CDP <=> ADP + CTP  (cytosol)
   Genes: WP_034657564

283. Alpha-D-glucose cytidylyltransferase, EC 2.7.7.33
   CTP + D-Glucose 1-phosphate + H+ <=> Diphosphate + CDP-glucose  (cytosol)

284. CDP glucose 4 6 dehydratase, EC 4.2.1.45
   CDP-glucose => H2O + CDP-4-dehydro-6-deoxy-D-glucose  (cytosol)

285. Nucleoside-triphosphatase (CTP), EC 3.6.1.5
   CTP + H2O => CDP + H+ + Phosphate  (cytosol)
   Genes: WP_086891842

286. Ribonucleoside-diphosphate reductase (CDP), EC 1.17.4.1
   CDP + Reduced thioredoxin => DCDP + H2O + Oxidized thioredoxin  (cytosol)
   Genes: WP_086890559 or WP_086890791 or (WP_046645813 and WP_086890792) or (WP_086890792 and WP_086890861)

287. Cytidylate kinase (dCMP), EC 2.7.4.25
   ATP + DCMP <=> ADP + DCDP  (cytosol)
   Genes: WP_086892415

288. Nucleoside-diphosphate kinase (ATP:dCDP), EC 2.7.4.6
   ATP + DCDP <=> ADP + DCTP  (cytosol)
   Genes: WP_034657564

289. Nucleoside triphosphate pyrophosphorylase (dctp), EC 3.6.1.65
   DCTP + H2O => DCMP + H+ + Diphosphate  (cytosol)
   Genes: WP_086891482 or WP_086891609 or WP_086891703

290. Nucleoside triphosphate pyrophosphorylase (ctp), EC 3.6.1.8
   CTP + H2O => CMP + H+ + Diphosphate  (cytosol)
   Genes: WP_086891482 or WP_086891609 or WP_086891703

291. Ribonucleoside triphosphate reductase  CTP, EC 1.17.4.2
   CTP + Reduced thioredoxin => DCTP + H2O + Oxidized thioredoxin  (cytosol)
   Genes: WP_086892090

292. Deoxyadenylate kinase, EC 2.7.4.3
   ATP + DAMP <=> ADP + DADP  (cytosol)
   Genes: WP_086890480

293. Nucleoside-diphosphate kinase (ATP:dADP), EC 2.7.4.6
   ATP + DADP <=> ADP + DATP  (cytosol)
   Genes: WP_034657564

294. Dihydroxy-acid dehydratase (2,3-dihydroxy-3-methylpentanoate), EC 4.2.1.9
   (R)-2,3-Dihydroxy-3-methylpentanoate => (S)-3-Methyl-2-oxopentanoate + H2O  (cytosol)
   Genes: WP_086891509

295. Dihydroneopterin triphosphate pyrophosphatase, EC 3.6.1.67
   2-Amino-4-hydroxy-6-(erythro-1,2,3-trihydroxypropyl)dihydropteridine triphosphate + H2O => Dihydroneopterin monophosphate + H+ + Diphosphate  (cytosol)
   Genes: WP_086890510 or WP_086891371 or WP_086891609 or WP_086892305

296. Dihydroneopterin monophosphate dephosphorylase, EC 3.6.1.-
   Dihydroneopterin monophosphate + H2O => Dihydroneopterin + Phosphate  (cytosol)
   Genes: WP_086890510 or WP_086891371

297. Deoxyribose-phosphate aldolase, EC 4.1.2.4
   2-Deoxy-D-ribose 5-phosphate => Acetaldehyde + Glyceraldehyde 3-phosphate  (cytosol)
   Genes: WP_086892180

298. Erythrose 4-phosphate dehydrogenase, EC 1.2.1.72
   D-Erythrose 4-phosphate + H2O + NAD+ <=> 4-Phospho-D-erythronate + 2 H+ + NADH  (cytosol)
   Genes: WP_086891444

299. Erythronate 4-phosphate (4per) dehydrogenase, EC 1.1.1.290
   4-Phospho-D-erythronate + NAD+ <=> H+ + NADH + 2-Oxo-3-hydroxy-4-phosphobutanoate  (cytosol)